Subunit: CHRNB4
Organism: Homo sapiens

Complexes listed under this subunit:
CHRNB4 x3, CHRNA6 x2 [PDB; PDB:8zrn, PDB:8zrp]
AcetylcholineReceptor_a6b3b4: CHRNB4, CHRNB3, CHRNA6 [CellPhoneDB]
CHRNA2-CHRNB4 complex: CHRNB4, CHRNA2 [CORUM, ComplexPortal; PMID 25460185, 19498417, 22309577, 10353988, 8906617, 19481063, 14755292, 19126755]
AcetylcholineReceptor_a3b4a5: CHRNA5, CHRNB4, CHRNA3 [CellPhoneDB, ComplexPortal; PMID 25460185, 8663494, 7876208, 10353988, 19481063, 14755292, 19126755]
Neuronal nicotinic acetylcholine receptor complex, alpha4-beta4: CHRNB4, CHRNA4 [ComplexPortal; PMID 25460185, 22309577, 10353988, 19481063, 14755292, 20566638, 19126755]
Neuronal nicotinic acetylcholine receptor complex, alpha3-alpha6-beta4: CHRNB4, CHRNA3, CHRNA6 [ComplexPortal; PMID 25460185, 10385679, 10353988, 19481063, 14755292, 19126755]
AcetylcholineReceptor_a3b4: CHRNB4 x3, CHRNA3 x2 [CellChatDB, CellPhoneDB, ComplexPortal, PDB; PMID 25460185, 15247319, 10353988, 19481063, 14755292, 19126755; PDB:6pv7, PDB:6pv8]
acetylcholine-gated channel complex: CHRNA1, CHRNG, CHRNB1, CHRNB2, CHRNA5, CHRNB4, CHRNA3, CHRNA7, CHRNA4, CHRNE, CHRNB3, CHRND, CHRNA2, CHRNA6, STXBP5, CHRNA9 [Compleat; PMID 11742001, 8906617, 1542648, 8872460]